1-(sn-glycero-3-phospho)-1D-myo-inositol biosynthesis

Organisms with evidence: Staphylococcus aureus, Bacillus subtilis subsp. subtilis str. 168, Bacillus spizizenii str. W23
Source: MetaCyc
The source copy stores no step order; order and directions below are inferred from shared metabolites.

Reaction steps:
1. sn-glycerol 3-phosphate + CTP + H+ => CDP-glycerol + diphosphate (EC 2.7.7.39; 2.7.7.39-RXN)
   enzyme: glycerol-3-phosphate cytidylyltransferase [Staphylococcus aureus], encoded by tarD (Q57197)
   enzyme: glycerol-3-phosphate cytidylyltransferase, gene not recorded
   enzyme: glycerol-3-phosphate cytidylyltransferase [Bacillus subtilis], encoded by tagD (BSU35740); activated by Co2+ (allosteric), Mg2+ (allosteric), Fe2+ (allosteric), Mn2+ (allosteric); inhibited by Cd2+, Zn2+, Cu2+, Sn2+, Hg2+; located in cytosol
   enzyme: glycerol-3-phosphate cytidylyltransferase [Bacillus subtilis], encoded by tarD
2. reaction without a stored equation (EC 2.7.8.34; RXN-23654)
3. reaction without a stored equation (EC 3.1.3; RXN-23655)

Genes (2): tarD, tagD

Identifier: PWY-8430
Synonyms: GPI biosynthesis
Pathway class: Organic Solute Biosynthesis
Expected taxonomic range: Bacteria
